Pathway: IMP biosynthesis via de novo pathway
Organism: Haemophilus influenzae (strain PittGG)

Class: Purine metabolism

Sub-pathway: 5-amino-1-(5-phospho-D-ribosyl)imidazole from N(2)-formyl-N(1)-(5-phospho-D-ribosyl)glycinamide
Step 2 of 2: Phosphoribosylformylglycinamidine cyclo-ligase, gene purM (CGSHiGG_01015), UniProt A5UEU3, EC 6.3.3.1
  2-formamido-N(1)-(5-O-phospho-beta-D-ribosyl)acetamidine + ATP = 5-amino-1-(5-phospho-beta-D-ribosyl)imidazole + ADP + phosphate + H(+) [RHEA:23032]
  Location: Cytoplasm
  Evidence for the pathway: by sequence model

Sub-pathway: 5-amino-1-(5-phospho-D-ribosyl)imidazole-4-carboxamide from 5-amino-1-(5-phospho-D-ribosyl)imidazole-4-carboxylate
Step 1 of 2: Phosphoribosylaminoimidazole-succinocarboxamide synthase, gene purC (CGSHiGG_02365), UniProt A5UFF7, EC 6.3.2.6
  5-amino-1-(5-phospho-D-ribosyl)imidazole-4-carboxylate + L-aspartate + ATP = (2S)-2-[5-amino-1-(5-phospho-beta-D-ribosyl)imidazole-4-carboxamido]succinate + ADP + phosphate + 2 H(+) [RHEA:22628]
  Evidence for the pathway: by sequence model
